FZD7 (frizzled family receptor 7)
Signalling relations curated in SPIKE. Organism: Homo sapiens.

Member of: Frizzled (family)
Interacts with: UBQLN1 (IP) [PMID 16189514, 16713569]; UBQLN4 (IP) [PMID 16713569]; DLG4 (Y2H) [PMID 12067714]